Reaction catalysed:
- D-lysopine + NADP(+) + H2O = L-lysine + pyruvate + NADPH + H(+)
Rhea reactions: D-lysopine + NADP(+) + H2O = L-lysine + pyruvate + NADPH + H(+) (RHEA:17625)

Swiss-Prot proteins (3 in 3 organisms):
- Agrobacterium tumefaciens (strain 15955): ocs (P0A395)
- Agrobacterium tumefaciens (strain Ach5): ocs (P0A394)
- Gillisella vitis (Agrobacterium vitis): ocs (P94210)

This is EC 1.5.1.16, D-lysopine dehydrogenase.
Other names: D-lysopine synthase; lysopine dehydrogenase
Class: Oxidoreductases (EC 1.-.-.-) > Acting on the CH-NH group of donors (EC 1.5.-.-) > With NAD(+) or NADP(+) as acceptor (EC 1.5.1.-)
Comments:
- In the reverse reaction, a number of L-amino acids can act instead of L-lysine, and 2-oxobutanoate and, to a lesser extent, glyoxylate can act instead of pyruvate.
